MNXR150340: O-phospho-L-serine:tRNA(Cys) ligase (AMP-forming)

Reaction: O-phospho-L-serine (MNXM1094062) + a tRNACys (MNXM162355) + ATP (MNXM3) = diphosphate (MNXM11) + AMP (MNXM728294) + O-Phosphoseryl-tRNA(Cys) (MNXM733809)
Not balanced or not checked.
EC numbers: 6.1.1.27 (O-phosphoserine--tRNA ligase)

The same reaction in each source database:
- ModelSEED rxn14309 (O-phospho-L-serine:tRNA(Cys) ligase (AMP-forming); R08576): ATP + phosphoserine + tRNA(Cys) = PPi + AMP + O-Phosphoseryl-tRNA(Cys)
